Pathway figure: Advance of SOX Transcription Factors in Hepatocellular Carcinoma: From Role, Tumor Immune Relevance to Targeted Therapy
Paper: Advance of SOX Transcription Factors in Hepatocellular Carcinoma: From Role, Tumor Immune Relevance to Targeted Therapy. Xiangyuan Luo, et al. Cancers (Basel). 2022 Mar;14(5):1165. PMC8909699, F2
Candidate Homo sapiens genes, from OCR of the figure and alias matching: SRY, MIR645, SOX30, SOX4, FOXQ1, SOX9, SGF29, SOX12, BAX, CXCL12, FGFBP1, SOX2, SOX11, SON, MIR638, MEG3, SOX6, MTOR, H19, CYLD, CTNNB1, SOX13, DUXAP9, SOX8, SOX7, SOX17, SOX18, FOXP1, ABCG2, FZD7, CCND1, FRS2, FGFR4, FLT4

Caption: The roles and molecular mechanisms of SOX transcription factors in hepatocellular carcinoma (HCC). SOX members serve as master tumor drivers or suppressors to transcriptionally regulate key downstream targets or signaling pathways, therefore controlling the initiation and progression of HCC. Simultaneously, the dysregulated SOX expression is frequently observed in HCC, which is mainly attributed to promoter hypermethylation, signaling pathway regulation, and post-transcriptional modulation by miRNAs (microRNAs). This diagram was created by BioRender.com (accessed on: 28 November 2021). The red box represents tumor driver, and the blue box represents tumor suppressor. Abbreviations: SOX: Sex-determining region Y-related high-mobility group box; SRY: Sex-determining region Y; CSC: Cancer stem cell; 3′UTR: 3′ untranslated region; H3: Histone 3; EMT: Epithelial-mesenchymal transition.
